Dimethylallyl diphosphate biosynthesis in Exiguobacterium sp. (strain ATCC BAA-1283 / AT1b)

Class: Isoprenoid biosynthesis

Sub-pathway: dimethylallyl diphosphate from (2E)-4-hydroxy-3-methylbutenyl diphosphate
Step 1 of 1: 4-hydroxy-3-methylbut-2-enyl diphosphate reductase, gene ispH (EAT1b_0585), UniProt C4L3Z5, EC 1.17.7.4
  isopentenyl diphosphate + 2 oxidized [2Fe-2S]-[ferredoxin] + H2O = (2E)-4-hydroxy-3-methylbut-2-enyl diphosphate + 2 reduced [2Fe-2S]-[ferredoxin] + 2 H(+) [RHEA:24488]
  dimethylallyl diphosphate + 2 oxidized [2Fe-2S]-[ferredoxin] + H2O = (2E)-4-hydroxy-3-methylbut-2-enyl diphosphate + 2 reduced [2Fe-2S]-[ferredoxin] + 2 H(+) [RHEA:24825]
  Cofactors: [4Fe-4S] cluster
  Function: Catalyzes the conversion of 1-hydroxy-2-methyl-2-(E)-butenyl 4-diphosphate (HMBPP) into a mixture of isopentenyl diphosphate (IPP) and dimethylallyl diphosphate (DMAPP). Acts in the terminal step of the DOXP/MEP pathway for isoprenoid precursor biosynthesis.
  Evidence for the pathway: by sequence model
